Pathway figure: FGF23 regulation in osteocytes
Paper: Osteocytic FGF23 and Its Kidney Function. Rafiou Agoro, et al. Front Endocrinol (Lausanne). 2020;11:592. PMC7485387, F1
Candidate Homo sapiens genes, from OCR of the figure and alias matching: IL1B, TLR4, MYD88, PTH, PTH1R, TRAF6, FGFR1, FGF2, STAT3, FGF23, VDR, NEB, CA1, FOXO1, ORAI1, ALK, IGF1R, PHEX, DMP1, EGR1

Caption: FGF23 regulation in osteocytes. In osteocytes, FGF23 is positively regulated by different factors and pathways (shown in green). In presence of high phosphate, the receptor FGFR1 may sense this condition and the adaptor FRS2α is phosphorylated thus activating FGFR1 and the MEK/pERK/EGR1 pathway leading to FGF23 transcription. It is also possible that the transporter PiT2 senses phosphate increases in osteocyte and responds by inducing FGF23. The activation of FGFR1 by other FGFs such as FGF2 may induce Pi3K/AKT/pERK/EGR1 leading to FGF23 upregulation. The activation of PTH1R by PTH induces cAMP/PKA and the transcription factor NURR1 leading to FGF23 induction. Inflammatory conditions are potent FGF23 inducers; lipopolysaccharide (LPS) may bind to osteocyte toll like receptor 4 (TLR4) and induce MyD88/IRAK/TRAF6/NF-κB to trigger FGF23 transcription (or may act through anemia/hypoxia). The binding of IL-6 to IL-6R in osteocytes may induce JAK/STAT3 and subsequent FGF23 expression. The cytokines IL-1β and TNF-α can induce NF-κB in osteocytes leading to FGF23 transcription. In the condition of iron deficiency, HIF protein is stabilized, an important mechanism involved in FGF23 upregulation. The active form of vitamin D (1,25-dihydroxyvitamin D; 1,25D), which results from the conversion of 25-hydroxyvitamin D (25D) inside or outside the osteocyte, could promote the formation of the complex 1,25D-VDR-RXR which binds the vitamin D receptor element (VDRE, not shown here) and induces FGF23 transcription. The signaling through the TGF-β-Activin Receptors ALK4/5/7 promotes calcium entry in cell through Orai1 and this process activates calcineurin and NFAT and their binding, which induces FGF23. Lithium-induced increased intracellular calcium could also increase FGF23 in osteocytes through calcineurin and NFAT activity. An activation of a yet unknown GPRC could trigger FGF23 transcription through XLαs or Gq/11α and inositol 1,4,5-trisphosphate (IP3) which may activate PKC and stimulate the MAPK pathway. FGF23 can be negatively regulated by other elements and pathways (shown in red). For instance, insulin can bind to IGFR1 and induce PI3K/AKT/FOXO1 pathway which represses FGF23. Phex and Dmp1 activities in osteocytes may control FGFR1/PI3KR1/GRB and cell differentiation to restrain FGF23 production. Dmp1 activity may also neutralize the FAK/MAPK pathway restricting FGF23 expression.
